Relations of Homo sapiens FAF1 in PhosphoSitePlus, through Pathway Commons

FAF1 has its phosphorylation controlled by AKT1 [PMID 19651622, 19664994, 19690332, 20068231, 20363803, 20736484 and 15 more]; AURKA [PMID 12832043, 18790738, 27251275, 27662363]; CSNK2A1 [PMID 12832043, 18790738, 27251275, 27662363]; IKBKE [PMID 25159151, 30472208].